Pathway figure: Primary Metabolism of Chickpea Is the Initial Target of Wound Inducing Early Sensed Fusarium oxysporum f. sp. ciceri Race I
Paper: Primary Metabolism of Chickpea Is the Initial Target of Wound Inducing Early Sensed Fusarium oxysporum f. sp. ciceri Race I. Sumanti Gupta, et al. PLoS One. 2010;5(2):e9030. PMC2815786, Figure 9

Caption: Integrated pathway map shows the role of pathogen induced defensive genes involved in early defense, wound response, primary metabolism, transcriptional regulation and antifungal activity. The ESTs are indicated in stars.
